N-Acetyl-alpha-D-glucosaminyl-diphospho-trans,octacis-decaprenol (cpd31078) in ModelSEED biochemistry

formula C58H95NO12P2, charge -2, mass 1061.6486; SMILES CC(=O)N[C@H]1[C@@H](OP(=O)([O-])OP(=O)([O-])OC/C=C(/C)CC/C=C(/C)CC/C=C(/C)CC/C=C(/C)CC/C=C(/C)CC/C=C(/C)CC/C=C(/C)CC/C=C(/C)CC/C=C(\C)CCC=C(C)C)O[C@H](CO)[C@@H](O)[C@@H]1O; InChIKey QZCSSLRFYDKWIR-BYWHINGUSA-L

KEGG C20390

Formed in:
- UDP-N-acetylglucosamine + Decaprenol phosphate <=> UMP + N-Acetyl-alpha-D-glucosaminyl-diphospho-trans,octacis-decaprenol (rxn40029, EC 2.7.8.35)
Consumed in:
- dTDP-rhamnose + N-Acetyl-alpha-D-glucosaminyl-diphospho-trans,octacis-decaprenol <=> H+ + dTDP + alpha-L-Rhamnopyranosyl-(1->3)-N-acetyl-alpha-D-glucosaminyl-diphospho-trans,octacis-decaprenol (rxn40062, EC 2.4.1.289)